MARCHF4
Type: protein
Organism: Homo sapiens
Identifier: Q9P2E8
Protein name: E3 ubiquitin-protein ligase MARCHF4

Curated causal relations that act on it:
Ub:E2 (complex: E2 conjugating enzyme, Ubiquitin) up-regulates the activity of MARCHF4 by ubiquitination.
  Evidence (PMID 34199813; Homo sapiens): The ubiquitination process is mediated sequentially by three classes of enzymes consisting of a Ub-activating enzyme E1, a Ub-conjugating enzyme E2, and a Ub ligase E3. Ub is first activated by E1 in an adenosine 5′-triphosphate (ATP)-dependent manner t